A KEGG reference pathway (all organisms) (part 1 of 2)

## Reactions
* Naphthalene => (1S,2R)-Naphthalene 1,2-oxide + (1R,2S)-Naphthalene 1,2-oxide. Reaction R07000: Naphthalene + NADPH + Oxygen + H+ <=> (1R,2S)-Naphthalene 1,2-oxide + NADP+ + H2O [EC 1.14.14.1, 1.14.14.-]. Catalysed by cytochrome P450 family 1 subfamily A1 (CYP1A1, K07408); cytochrome P450 family 1 subfamily A2 (CYP1A2, K07409); cytochrome P450 family 2 subfamily E1 (CYP2E1, K07415); cytochrome P450 family 2 subfamily F (CYP2F, K07416); cytochrome P450 family 2 subfamily S1 (CYP2S1, K07420); cytochrome P450 family 2 subfamily A6 (CYP2A6, K17683); cytochrome P450 family 3 subfamily A4 (CYP3A4, K17689); cytochrome P450 family 2 subfamily B6 (CYP2B6, K17709). Genes: human CYP1A1, CYP1A2, CYP2E1, CYP2F1, CYP2S1, CYP2A6, CYP2A7, CYP3A4, CYP2B6.
* (1R,2S)-Naphthalene 1,2-oxide => (1R)-Hydroxy-(2R)-glutathionyl-1,2-dihydronaphthalene. Reaction R07002: (1R,2S)-Naphthalene 1,2-oxide + Glutathione <=> (1R)-Hydroxy-(2R)-glutathionyl-1,2-dihydronaphthalene [EC 2.5.1.18]. Catalysed by glutathione S-transferase (GST, gst, K00799); prostaglandin-H2 D-isomerase / glutathione transferase (HPGDS, K04097); glutathione S-transferase kappa 1 (GSTK1, K13299); glutathione S-transferase P (GSTP, K23790). Genes: human GSTO2, GSTA5, GSTT4, GSTA1, GSTA2, GSTA3, GSTA4, GSTM1, GSTM2, GSTM3, GSTM4, GSTM5, GSTP1, GSTT1, GSTT2, MGST1, MGST2, MGST3, GSTT2B, GSTO1, HPGDS, GSTK1; budding yeast GTT1, URE2; Arabidopsis GSTF7, GSTF6, GSTF5, GSTF4, GSTU18, ERD9, GSTU24, GSTU25, GSTU26, GSTU13, GSTU14, GSTF14, GSTU28, GSTU15, GSTU16, AT1G65820, GSTU12, GSTU11, GSTU10, GSTU23, GSTU22, GSTU21, GSTU20, GSTU19, GSTF3, GSTU7, GSTU6, GSTU5, GSTU4, GSTU3, GSTU2, GSTU1, GSTF9, GSTF10, GSTF8, GSTF11, GSTU8, GSTU27, GSTL2, ATGSTF13, GSTF2, GSTL1, GSTL3, GSTF12, GSTT1, GSTT3, GSTT2, GSTU9; E. coli gstB, gstA, yfcF.
* Reaction R07005: (1R)-Hydroxy-(2R)-glutathionyl-1,2-dihydronaphthalene <=> (1R)-Hydroxy-(2R)-N-acetyl-L-cysteinyl-1,2-dihydronaphthalene.
* Reaction R07009: (1R,2S)-Naphthalene 1,2-oxide <=> 1-Naphthol. Non-enzymatic.
* Reaction R07018: 1-Naphthol <=> 1,4-Dihydroxynaphthalene.
* Reaction R07019: 1,4-Dihydroxynaphthalene <=> 1,4-Naphthoquinone.
* Reaction R07011: (1R,2S)-Naphthalene 1,2-oxide <=> 2-Naphthol. Non-enzymatic.
* 2-Naphthol => Naphthalene-1,2-diol. Reaction R07020: 2-Naphthol + NADPH + Oxygen + H+ <=> Naphthalene-1,2-diol + NADP+ + H2O.
* Reaction R07017: Naphthalene-1,2-diol <=> 1,2-Naphthoquinone.
* (1R,2S)-Naphthalene 1,2-oxide => 1,2-Dihydronaphthalene-1,2-diol. Reaction R07013: (1R,2S)-Naphthalene 1,2-oxide + H2O <=> 1,2-Dihydronaphthalene-1,2-diol [EC 3.3.2.9]. Catalysed by microsomal epoxide hydrolase (EPHX1, K01253). Genes: human EPHX1.
* 1,2-Dihydronaphthalene-1,2-diol => Naphthalene-1,2-diol. Reaction R07015: 1,2-Dihydronaphthalene-1,2-diol + NADP+ <=> Naphthalene-1,2-diol + NADPH + H+ [EC 1.3.1.20]. Catalysed by dihydrodiol dehydrogenase / D-xylose 1-dehydrogenase (NADP) (DHDH, K00078); 20alpha/3alpha-hydroxysteroid dehydrogenase / dihydrodiol dehydrogenase (AKR1C1, K00212). Genes: human DHDH, AKR1C1.
* 1,2-Dihydronaphthalene-1,2-diol => 1,2-Dihydroxy-3,4-epoxy-1,2,3,4-tetrahydronaphthalene. Reaction R07016: 1,2-Dihydronaphthalene-1,2-diol + NADPH + Oxygen + H+ <=> 1,2-Dihydroxy-3,4-epoxy-1,2,3,4-tetrahydronaphthalene + NADP+ + H2O.
* (1S,2R)-Naphthalene 1,2-oxide => (1R)-Glutathionyl-(2R)-hydroxy-1,2-dihydronaphthalene. Reaction R07003: (1S,2R)-Naphthalene 1,2-oxide + Glutathione <=> (1R)-Glutathionyl-(2R)-hydroxy-1,2-dihydronaphthalene [EC 2.5.1.18]. Catalysed by glutathione S-transferase (GST, gst, K00799); prostaglandin-H2 D-isomerase / glutathione transferase (HPGDS, K04097); glutathione S-transferase kappa 1 (GSTK1, K13299); glutathione S-transferase P (GSTP, K23790). Genes: human GSTO2, GSTA5, GSTT4, GSTA1, GSTA2, GSTA3, GSTA4, GSTM1, GSTM2, GSTM3, GSTM4, GSTM5, GSTP1, GSTT1, GSTT2, MGST1, MGST2, MGST3, GSTT2B, GSTO1, HPGDS, GSTK1; budding yeast GTT1, URE2; Arabidopsis GSTF7, GSTF6, GSTF5, GSTF4, GSTU18, ERD9, GSTU24, GSTU25, GSTU26, GSTU13, GSTU14, GSTF14, GSTU28, GSTU15, GSTU16, AT1G65820, GSTU12, GSTU11, GSTU10, GSTU23, GSTU22, GSTU21, GSTU20, GSTU19, GSTF3, GSTU7, GSTU6, GSTU5, GSTU4, GSTU3, GSTU2, GSTU1, GSTF9, GSTF10, GSTF8, GSTF11, GSTU8, GSTU27, GSTL2, ATGSTF13, GSTF2, GSTL1, GSTL3, GSTF12, GSTT1, GSTT3, GSTT2, GSTU9; E. coli gstB, gstA, yfcF.
* Reaction R07006: (1R)-Glutathionyl-(2R)-hydroxy-1,2-dihydronaphthalene <=> (1R)-N-Acetyl-L-cysteinyl-(2R)-hydroxy-1,2-dihydronaphthalene.
* Reaction R07007: (1R)-Glutathionyl-(2R)-hydroxy-1,2-dihydronaphthalene <=> (1R,2R)-3-[(1,2-Dihydro-2-hydroxy-1-naphthalenyl)thio]-2-oxopropanoic acid.
* (1S,2R)-Naphthalene 1,2-oxide => (1S)-Hydroxy-(2S)-glutathionyl-1,2-dihydronaphthalene. Reaction R07004: (1S,2R)-Naphthalene 1,2-oxide + Glutathione <=> (1S)-Hydroxy-(2S)-glutathionyl-1,2-dihydronaphthalene [EC 2.5.1.18]. Catalysed by glutathione S-transferase (GST, gst, K00799); prostaglandin-H2 D-isomerase / glutathione transferase (HPGDS, K04097); glutathione S-transferase kappa 1 (GSTK1, K13299); glutathione S-transferase P (GSTP, K23790). Genes: human GSTO2, GSTA5, GSTT4, GSTA1, GSTA2, GSTA3, GSTA4, GSTM1, GSTM2, GSTM3, GSTM4, GSTM5, GSTP1, GSTT1, GSTT2, MGST1, MGST2, MGST3, GSTT2B, GSTO1, HPGDS, GSTK1; budding yeast GTT1, URE2; Arabidopsis GSTF7, GSTF6, GSTF5, GSTF4, GSTU18, ERD9, GSTU24, GSTU25, GSTU26, GSTU13, GSTU14, GSTF14, GSTU28, GSTU15, GSTU16, AT1G65820, GSTU12, GSTU11, GSTU10, GSTU23, GSTU22, GSTU21, GSTU20, GSTU19, GSTF3, GSTU7, GSTU6, GSTU5, GSTU4, GSTU3, GSTU2, GSTU1, GSTF9, GSTF10, GSTF8, GSTF11, GSTU8, GSTU27, GSTL2, ATGSTF13, GSTF2, GSTL1, GSTL3, GSTF12, GSTT1, GSTT3, GSTT2, GSTU9; E. coli gstB, gstA, yfcF.
* Reaction R07008: (1S)-Hydroxy-(2S)-glutathionyl-1,2-dihydronaphthalene <=> (1S)-Hydroxy-(2S)-N-acetyl-L-cysteinyl-1,2-dihydronaphthalene.
* Reaction R07010: (1S,2R)-Naphthalene 1,2-oxide <=> 1-Naphthol. Non-enzymatic.
* Reaction R07012: (1S,2R)-Naphthalene 1,2-oxide <=> 2-Naphthol. Non-enzymatic.
* (1S,2R)-Naphthalene 1,2-oxide => 1,2-Dihydronaphthalene-1,2-diol. Reaction R07014: (1S,2R)-Naphthalene 1,2-oxide + H2O <=> 1,2-Dihydronaphthalene-1,2-diol [EC 3.3.2.9]. Catalysed by microsomal epoxide hydrolase (EPHX1, K01253). Genes: human EPHX1.
* Naphthalene => (1S,2R)-Naphthalene 1,2-oxide + (1R,2S)-Naphthalene 1,2-oxide. Reaction R07001: Naphthalene + NADPH + Oxygen + H+ <=> (1S,2R)-Naphthalene 1,2-oxide + NADP+ + H2O [EC 1.14.14.1, 1.14.14.-]. Catalysed by cytochrome P450 family 1 subfamily A1 (CYP1A1, K07408); cytochrome P450 family 1 subfamily A2 (CYP1A2, K07409); cytochrome P450 family 2 subfamily E1 (CYP2E1, K07415); cytochrome P450 family 2 subfamily F (CYP2F, K07416); cytochrome P450 family 2 subfamily S1 (CYP2S1, K07420); cytochrome P450 family 2 subfamily A6 (CYP2A6, K17683); cytochrome P450 family 3 subfamily A4 (CYP3A4, K17689). Genes: human CYP1A1, CYP1A2, CYP2E1, CYP2F1, CYP2S1, CYP2A6, CYP2A7, CYP3A4.
* 1-Nitronaphthalene => 1-Nitronaphthalene-5,6-oxide + 1-Nitronaphthalene-7,8-oxide. Reaction R07021: 1-Nitronaphthalene + NADPH + Oxygen + H+ <=> 1-Nitronaphthalene-7,8-oxide + NADP+ + H2O [EC 1.14.14.1, 1.14.14.-]. Catalysed by cytochrome P450 family 1 subfamily A1 (CYP1A1, K07408); cytochrome P450 family 1 subfamily A2 (CYP1A2, K07409); cytochrome P450 family 2 subfamily E1 (CYP2E1, K07415). Genes: human CYP1A1, CYP1A2, CYP2E1.
* 1-Nitronaphthalene-7,8-oxide => 1-Nitro-7-hydroxy-8-glutathionyl-7,8-dihydronaphthalene. Reaction R07023: 1-Nitronaphthalene-7,8-oxide + Glutathione <=> 1-Nitro-7-hydroxy-8-glutathionyl-7,8-dihydronaphthalene [EC 2.5.1.18]. Catalysed by glutathione S-transferase (GST, gst, K00799); prostaglandin-H2 D-isomerase / glutathione transferase (HPGDS, K04097); glutathione S-transferase kappa 1 (GSTK1, K13299); glutathione S-transferase P (GSTP, K23790). Genes: human GSTO2, GSTA5, GSTT4, GSTA1, GSTA2, GSTA3, GSTA4, GSTM1, GSTM2, GSTM3, GSTM4, GSTM5, GSTP1, GSTT1, GSTT2, MGST1, MGST2, MGST3, GSTT2B, GSTO1, HPGDS, GSTK1; budding yeast GTT1, URE2; Arabidopsis GSTF7, GSTF6, GSTF5, GSTF4, GSTU18, ERD9, GSTU24, GSTU25, GSTU26, GSTU13, GSTU14, GSTF14, GSTU28, GSTU15, GSTU16, AT1G65820, GSTU12, GSTU11, GSTU10, GSTU23, GSTU22, GSTU21, GSTU20, GSTU19, GSTF3, GSTU7, GSTU6, GSTU5, GSTU4, GSTU3, GSTU2, GSTU1, GSTF9, GSTF10, GSTF8, GSTF11, GSTU8, GSTU27, GSTL2, ATGSTF13, GSTF2, GSTL1, GSTL3, GSTF12, GSTT1, GSTT3, GSTT2, GSTU9; E. coli gstB, gstA, yfcF.
* 1-Nitronaphthalene-7,8-oxide => 1-Nitro-7-glutathionyl-8-hydroxy-7,8-dihydronaphthalene. Reaction R07024: 1-Nitronaphthalene-7,8-oxide + Glutathione <=> 1-Nitro-7-glutathionyl-8-hydroxy-7,8-dihydronaphthalene [EC 2.5.1.18]. Catalysed by glutathione S-transferase (GST, gst, K00799); prostaglandin-H2 D-isomerase / glutathione transferase (HPGDS, K04097); glutathione S-transferase kappa 1 (GSTK1, K13299); glutathione S-transferase P (GSTP, K23790). Genes: human GSTO2, GSTA5, GSTT4, GSTA1, GSTA2, GSTA3, GSTA4, GSTM1, GSTM2, GSTM3, GSTM4, GSTM5, GSTP1, GSTT1, GSTT2, MGST1, MGST2, MGST3, GSTT2B, GSTO1, HPGDS, GSTK1; budding yeast GTT1, URE2; Arabidopsis GSTF7, GSTF6, GSTF5, GSTF4, GSTU18, ERD9, GSTU24, GSTU25, GSTU26, GSTU13, GSTU14, GSTF14, GSTU28, GSTU15, GSTU16, AT1G65820, GSTU12, GSTU11, GSTU10, GSTU23, GSTU22, GSTU21, GSTU20, GSTU19, GSTF3, GSTU7, GSTU6, GSTU5, GSTU4, GSTU3, GSTU2, GSTU1, GSTF9, GSTF10, GSTF8, GSTF11, GSTU8, GSTU27, GSTL2, ATGSTF13, GSTF2, GSTL1, GSTL3, GSTF12, GSTT1, GSTT3, GSTT2, GSTU9; E. coli gstB, gstA, yfcF.
* 1-Nitronaphthalene-5,6-oxide => 1-Nitro-5-hydroxy-6-glutathionyl-5,6-dihydronaphthalene. Reaction R07025: 1-Nitronaphthalene-5,6-oxide + Glutathione <=> 1-Nitro-5-hydroxy-6-glutathionyl-5,6-dihydronaphthalene [EC 2.5.1.18]. Catalysed by glutathione S-transferase (GST, gst, K00799); prostaglandin-H2 D-isomerase / glutathione transferase (HPGDS, K04097); glutathione S-transferase kappa 1 (GSTK1, K13299); glutathione S-transferase P (GSTP, K23790). Genes: human GSTO2, GSTA5, GSTT4, GSTA1, GSTA2, GSTA3, GSTA4, GSTM1, GSTM2, GSTM3, GSTM4, GSTM5, GSTP1, GSTT1, GSTT2, MGST1, MGST2, MGST3, GSTT2B, GSTO1, HPGDS, GSTK1; budding yeast GTT1, URE2; Arabidopsis GSTF7, GSTF6, GSTF5, GSTF4, GSTU18, ERD9, GSTU24, GSTU25, GSTU26, GSTU13, GSTU14, GSTF14, GSTU28, GSTU15, GSTU16, AT1G65820, GSTU12, GSTU11, GSTU10, GSTU23, GSTU22, GSTU21, GSTU20, GSTU19, GSTF3, GSTU7, GSTU6, GSTU5, GSTU4, GSTU3, GSTU2, GSTU1, GSTF9, GSTF10, GSTF8, GSTF11, GSTU8, GSTU27, GSTL2, ATGSTF13, GSTF2, GSTL1, GSTL3, GSTF12, GSTT1, GSTT3, GSTT2, GSTU9; E. coli gstB, gstA, yfcF.
* 1-Nitronaphthalene-5,6-oxide => 1-Nitro-5-glutathionyl-6-hydroxy-5,6-dihydronaphthalene. Reaction R07026: 1-Nitronaphthalene-5,6-oxide + Glutathione <=> 1-Nitro-5-glutathionyl-6-hydroxy-5,6-dihydronaphthalene [EC 2.5.1.18]. Catalysed by glutathione S-transferase (GST, gst, K00799); prostaglandin-H2 D-isomerase / glutathione transferase (HPGDS, K04097); glutathione S-transferase kappa 1 (GSTK1, K13299); glutathione S-transferase P (GSTP, K23790). Genes: human GSTO2, GSTA5, GSTT4, GSTA1, GSTA2, GSTA3, GSTA4, GSTM1, GSTM2, GSTM3, GSTM4, GSTM5, GSTP1, GSTT1, GSTT2, MGST1, MGST2, MGST3, GSTT2B, GSTO1, HPGDS, GSTK1; budding yeast GTT1, URE2; Arabidopsis GSTF7, GSTF6, GSTF5, GSTF4, GSTU18, ERD9, GSTU24, GSTU25, GSTU26, GSTU13, GSTU14, GSTF14, GSTU28, GSTU15, GSTU16, AT1G65820, GSTU12, GSTU11, GSTU10, GSTU23, GSTU22, GSTU21, GSTU20, GSTU19, GSTF3, GSTU7, GSTU6, GSTU5, GSTU4, GSTU3, GSTU2, GSTU1, GSTF9, GSTF10, GSTF8, GSTF11, GSTU8, GSTU27, GSTL2, ATGSTF13, GSTF2, GSTL1, GSTL3, GSTF12, GSTT1, GSTT3, GSTT2, GSTU9; E. coli gstB, gstA, yfcF.
* 1-Nitronaphthalene-5,6-oxide => 1-Nitro-5,6-dihydroxy-dihydronaphthalene. Reaction R07027: 1-Nitronaphthalene-5,6-oxide + H2O <=> 1-Nitro-5,6-dihydroxy-dihydronaphthalene [EC 3.3.2.9]. Catalysed by microsomal epoxide hydrolase (EPHX1, K01253). Genes: human EPHX1.
* 1-Nitronaphthalene => 1-Nitronaphthalene-5,6-oxide + 1-Nitronaphthalene-7,8-oxide. Reaction R07022: 1-Nitronaphthalene + NADPH + Oxygen + H+ <=> 1-Nitronaphthalene-5,6-oxide + NADP+ + H2O [EC 1.14.14.1, 1.14.14.-]. Catalysed by cytochrome P450 family 1 subfamily A1 (CYP1A1, K07408); cytochrome P450 family 1 subfamily A2 (CYP1A2, K07409); cytochrome P450 family 2 subfamily E1 (CYP2E1, K07415). Genes: human CYP1A1, CYP1A2, CYP2E1.
* Reaction R07028: 1-Nitronaphthalene <=> 1-Nitrosonaphthalene.
* Reaction R07029: 1-Nitrosonaphthalene <=> N-Hydroxy-1-aminonaphthalene.
* Reaction R07030: N-Hydroxy-1-aminonaphthalene <=> 1-Naphthylamine.
* Bromobenzene => Bromobenzene-3,4-oxide. Reaction R07066: Bromobenzene + NADPH + Oxygen + H+ <=> Bromobenzene-3,4-oxide + NADP+ + H2O [EC 1.14.14.-]. Catalysed by cytochrome P450 family 2 subfamily E1 (CYP2E1, K07415). Genes: human CYP2E1.
* Bromobenzene-3,4-oxide => 3,4-Dihydro-3-hydroxy-4-S-glutathionyl bromobenzene. Reaction R07069: Bromobenzene-3,4-oxide + Glutathione <=> 3,4-Dihydro-3-hydroxy-4-S-glutathionyl bromobenzene [EC 2.5.1.18]. Catalysed by glutathione S-transferase (GST, gst, K00799); prostaglandin-H2 D-isomerase / glutathione transferase (HPGDS, K04097); glutathione S-transferase kappa 1 (GSTK1, K13299); glutathione S-transferase P (GSTP, K23790). Genes: human GSTO2, GSTA5, GSTT4, GSTA1, GSTA2, GSTA3, GSTA4, GSTM1, GSTM2, GSTM3, GSTM4, GSTM5, GSTP1, GSTT1, GSTT2, MGST1, MGST2, MGST3, GSTT2B, GSTO1, HPGDS, GSTK1; budding yeast GTT1, URE2; Arabidopsis GSTF7, GSTF6, GSTF5, GSTF4, GSTU18, ERD9, GSTU24, GSTU25, GSTU26, GSTU13, GSTU14, GSTF14, GSTU28, GSTU15, GSTU16, AT1G65820, GSTU12, GSTU11, GSTU10, GSTU23, GSTU22, GSTU21, GSTU20, GSTU19, GSTF3, GSTU7, GSTU6, GSTU5, GSTU4, GSTU3, GSTU2, GSTU1, GSTF9, GSTF10, GSTF8, GSTF11, GSTU8, GSTU27, GSTL2, ATGSTF13, GSTF2, GSTL1, GSTL3, GSTF12, GSTT1, GSTT3, GSTT2, GSTU9; E. coli gstB, gstA, yfcF.
* Bromobenzene-3,4-oxide => Bromobenzene-3,4-dihydrodiol. Reaction R07071: Bromobenzene-3,4-oxide + H2O <=> Bromobenzene-3,4-dihydrodiol [EC 3.3.2.9]. Catalysed by microsomal epoxide hydrolase (EPHX1, K01253). Genes: human EPHX1.
* Reaction R07078: Bromobenzene-3,4-dihydrodiol <=> 4-Bromocatechol.
* Reaction R07077: 4-Bromocatechol <=> 4-Bromo-3,5-cyclohexadiene-1,2-dione.
* Reaction R07073: Bromobenzene-3,4-oxide <=> 4-Bromophenol. Non-enzymatic.
* 4-Bromophenol => 4-Bromophenol-2,3-epoxide. Reaction R07075: 4-Bromophenol + NADPH + Oxygen + H+ <=> 4-Bromophenol-2,3-epoxide + NADP+ + H2O [EC 1.14.14.-]. Catalysed by cytochrome P450 family 2 subfamily E1 (CYP2E1, K07415). Genes: human CYP2E1.
* Reaction R07076: 4-Bromophenol-2,3-epoxide <=> 4-Bromocatechol. Non-enzymatic.
* Bromobenzene => Bromobenzene-2,3-oxide. Reaction R07068: Bromobenzene + NADPH + Oxygen + H+ <=> Bromobenzene-2,3-oxide + NADP+ + H2O [EC 1.14.14.-]. Catalysed by cytochrome P450 family 2 subfamily E1 (CYP2E1, K07415). Genes: human CYP2E1.
* Bromobenzene-2,3-oxide => 2,3-Dihydro-2-S-glutathionyl-3-hydroxy bromobenzene. Reaction R07070: Bromobenzene-2,3-oxide + Glutathione <=> 2,3-Dihydro-2-S-glutathionyl-3-hydroxy bromobenzene [EC 2.5.1.18]. Catalysed by glutathione S-transferase (GST, gst, K00799); prostaglandin-H2 D-isomerase / glutathione transferase (HPGDS, K04097); glutathione S-transferase kappa 1 (GSTK1, K13299); glutathione S-transferase P (GSTP, K23790). Genes: human GSTO2, GSTA5, GSTT4, GSTA1, GSTA2, GSTA3, GSTA4, GSTM1, GSTM2, GSTM3, GSTM4, GSTM5, GSTP1, GSTT1, GSTT2, MGST1, MGST2, MGST3, GSTT2B, GSTO1, HPGDS, GSTK1; budding yeast GTT1, URE2; Arabidopsis GSTF7, GSTF6, GSTF5, GSTF4, GSTU18, ERD9, GSTU24, GSTU25, GSTU26, GSTU13, GSTU14, GSTF14, GSTU28, GSTU15, GSTU16, AT1G65820, GSTU12, GSTU11, GSTU10, GSTU23, GSTU22, GSTU21, GSTU20, GSTU19, GSTF3, GSTU7, GSTU6, GSTU5, GSTU4, GSTU3, GSTU2, GSTU1, GSTF9, GSTF10, GSTF8, GSTF11, GSTU8, GSTU27, GSTL2, ATGSTF13, GSTF2, GSTL1, GSTL3, GSTF12, GSTT1, GSTT3, GSTT2, GSTU9; E. coli gstB, gstA, yfcF.
* Bromobenzene-2,3-oxide => Bromobenzene-2,3-dihydrodiol. Reaction R07072: Bromobenzene-2,3-oxide + H2O <=> Bromobenzene-2,3-dihydrodiol [EC 3.3.2.9]. Catalysed by microsomal epoxide hydrolase (EPHX1, K01253). Genes: human EPHX1.
* Reaction R07074: Bromobenzene-2,3-oxide <=> 2-Bromophenol.
* Benzo[a]pyrene => Benzo[a]pyrene-4,5-oxide + Benzo[a]pyrene-9,10-oxide + Benzo[a]pyrene-7,8-oxide. Reaction R07079: Benzo[a]pyrene + NADPH + Oxygen + H+ <=> Benzo[a]pyrene-9,10-oxide + NADP+ + H2O [EC 1.14.14.1, 1.14.14.-]. Catalysed by cytochrome P450 family 1 subfamily A1 (CYP1A1, K07408); cytochrome P450 family 1 subfamily B1 (CYP1B1, K07410); cytochrome P450 family 3 subfamily A4 (CYP3A4, K17689); cytochrome P450 family 2 subfamily C9 (CYP2C9, K17719). Genes: human CYP1A1, CYP1B1, CYP3A4, CYP2C9.
* Benzo[a]pyrene-7,8-oxide => Benzo[a]pyrene-7,8-dihydrodiol. Reaction R07082: Benzo[a]pyrene-7,8-oxide + H2O <=> Benzo[a]pyrene-7,8-dihydrodiol [EC 3.3.2.9]. Catalysed by microsomal epoxide hydrolase (EPHX1, K01253). Genes: human EPHX1.
* Benzo[a]pyrene-7,8-dihydrodiol => 7,8-Dihydro-7-hydroxy-8-S-glutathionyl-benzo[a]pyrene. Reaction R07084: Benzo[a]pyrene-7,8-dihydrodiol + Glutathione <=> 7,8-Dihydro-7-hydroxy-8-S-glutathionyl-benzo[a]pyrene + H2O [EC 2.5.1.18]. Catalysed by glutathione S-transferase (GST, gst, K00799); prostaglandin-H2 D-isomerase / glutathione transferase (HPGDS, K04097); glutathione S-transferase kappa 1 (GSTK1, K13299); glutathione S-transferase P (GSTP, K23790). Genes: human GSTO2, GSTA5, GSTT4, GSTA1, GSTA2, GSTA3, GSTA4, GSTM1, GSTM2, GSTM3, GSTM4, GSTM5, GSTP1, GSTT1, GSTT2, MGST1, MGST2, MGST3, GSTT2B, GSTO1, HPGDS, GSTK1; budding yeast GTT1, URE2; Arabidopsis GSTF7, GSTF6, GSTF5, GSTF4, GSTU18, ERD9, GSTU24, GSTU25, GSTU26, GSTU13, GSTU14, GSTF14, GSTU28, GSTU15, GSTU16, AT1G65820, GSTU12, GSTU11, GSTU10, GSTU23, GSTU22, GSTU21, GSTU20, GSTU19, GSTF3, GSTU7, GSTU6, GSTU5, GSTU4, GSTU3, GSTU2, GSTU1, GSTF9, GSTF10, GSTF8, GSTF11, GSTU8, GSTU27, GSTL2, ATGSTF13, GSTF2, GSTL1, GSTL3, GSTF12, GSTT1, GSTT3, GSTT2, GSTU9; E. coli gstB, gstA, yfcF.
* Benzo[a]pyrene-7,8-dihydrodiol => Benzo[a]pyrene-7,8-dihydrodiol-9,10-oxide. Reaction R07085: Benzo[a]pyrene-7,8-dihydrodiol + NADPH + Oxygen + H+ <=> Benzo[a]pyrene-7,8-dihydrodiol-9,10-oxide + NADP+ + H2O [EC 1.14.14.1, 1.14.14.-]. Catalysed by cytochrome P450 family 1 subfamily A1 (CYP1A1, K07408); cytochrome P450 family 1 subfamily B1 (CYP1B1, K07410); cytochrome P450 family 3 subfamily A4 (CYP3A4, K17689); cytochrome P450 family 2 subfamily C9 (CYP2C9, K17719). Genes: human CYP1A1, CYP1B1, CYP3A4, CYP2C9.
* Reaction R07086: Benzo[a]pyrene-9,10-oxide <=> 9-Hydroxybenzo[a]pyrene. Non-enzymatic.
* 9-Hydroxybenzo[a]pyrene => 9-Hydroxybenzo[a]pyrene-4,5-oxide. Reaction R07087: 9-Hydroxybenzo[a]pyrene + NADPH + Oxygen + H+ <=> 9-Hydroxybenzo[a]pyrene-4,5-oxide + NADP+ + H2O [EC 1.14.14.1, 1.14.14.-]. Catalysed by cytochrome P450 family 1 subfamily A1 (CYP1A1, K07408); cytochrome P450 family 1 subfamily B1 (CYP1B1, K07410); cytochrome P450 family 3 subfamily A4 (CYP3A4, K17689); cytochrome P450 family 2 subfamily C9 (CYP2C9, K17719). Genes: human CYP1A1, CYP1B1, CYP3A4, CYP2C9.
* Benzo[a]pyrene-4,5-oxide => 4,5-Dihydro-4-hydroxy-5-S-glutathionyl-benzo[a]pyrene. Reaction R07083: Benzo[a]pyrene-4,5-oxide + Glutathione <=> 4,5-Dihydro-4-hydroxy-5-S-glutathionyl-benzo[a]pyrene [EC 2.5.1.18]. Catalysed by glutathione S-transferase (GST, gst, K00799); prostaglandin-H2 D-isomerase / glutathione transferase (HPGDS, K04097); glutathione S-transferase kappa 1 (GSTK1, K13299); glutathione S-transferase P (GSTP, K23790). Genes: human GSTO2, GSTA5, GSTT4, GSTA1, GSTA2, GSTA3, GSTA4, GSTM1, GSTM2, GSTM3, GSTM4, GSTM5, GSTP1, GSTT1, GSTT2, MGST1, MGST2, MGST3, GSTT2B, GSTO1, HPGDS, GSTK1; budding yeast GTT1, URE2; Arabidopsis GSTF7, GSTF6, GSTF5, GSTF4, GSTU18, ERD9, GSTU24, GSTU25, GSTU26, GSTU13, GSTU14, GSTF14, GSTU28, GSTU15, GSTU16, AT1G65820, GSTU12, GSTU11, GSTU10, GSTU23, GSTU22, GSTU21, GSTU20, GSTU19, GSTF3, GSTU7, GSTU6, GSTU5, GSTU4, GSTU3, GSTU2, GSTU1, GSTF9, GSTF10, GSTF8, GSTF11, GSTU8, GSTU27, GSTL2, ATGSTF13, GSTF2, GSTL1, GSTL3, GSTF12, GSTT1, GSTT3, GSTT2, GSTU9; E. coli gstB, gstA, yfcF.
* Benzo[a]pyrene => Benzo[a]pyrene-4,5-oxide + Benzo[a]pyrene-9,10-oxide + Benzo[a]pyrene-7,8-oxide. Reaction R07080: Benzo[a]pyrene + NADPH + Oxygen + H+ <=> Benzo[a]pyrene-7,8-oxide + NADP+ + H2O [EC 1.14.14.1, 1.14.14.-]. Catalysed by cytochrome P450 family 1 subfamily A1 (CYP1A1, K07408); cytochrome P450 family 1 subfamily B1 (CYP1B1, K07410); cytochrome P450 family 3 subfamily A4 (CYP3A4, K17689); cytochrome P450 family 2 subfamily C9 (CYP2C9, K17719). Genes: human CYP1A1, CYP1B1, CYP3A4, CYP2C9.
* Benzo[a]pyrene => Benzo[a]pyrene-4,5-oxide + Benzo[a]pyrene-9,10-oxide + Benzo[a]pyrene-7,8-oxide. Reaction R07081: Benzo[a]pyrene + NADPH + Oxygen + H+ <=> Benzo[a]pyrene-4,5-oxide + NADP+ + H2O [EC 1.14.14.1, 1.14.14.-]. Catalysed by cytochrome P450 family 1 subfamily A1 (CYP1A1, K07408); cytochrome P450 family 1 subfamily B1 (CYP1B1, K07410); cytochrome P450 family 3 subfamily A4 (CYP3A4, K17689); cytochrome P450 family 2 subfamily C9 (CYP2C9, K17719). Genes: human CYP1A1, CYP1B1, CYP3A4, CYP2C9.
* 1,1-Dichloroethylene => 2,2-Dichloroacetaldehyde. Reaction R07088: 1,1-Dichloroethylene + NADPH + Oxygen + H+ <=> 2,2-Dichloroacetaldehyde + NADP+ + H2O [EC 1.14.14.-]. Catalysed by cytochrome P450 family 2 subfamily E1 (CYP2E1, K07415). Genes: human CYP2E1.
* 2,2-Dichloroacetaldehyde => S-(2,2-Dichloro-1-hydroxy)ethyl glutathione. Reaction R07091: 2,2-Dichloroacetaldehyde + Glutathione <=> S-(2,2-Dichloro-1-hydroxy)ethyl glutathione [EC 2.5.1.18]. Catalysed by glutathione S-transferase (GST, gst, K00799); prostaglandin-H2 D-isomerase / glutathione transferase (HPGDS, K04097); glutathione S-transferase kappa 1 (GSTK1, K13299); glutathione S-transferase P (GSTP, K23790). Genes: human GSTO2, GSTA5, GSTT4, GSTA1, GSTA2, GSTA3, GSTA4, GSTM1, GSTM2, GSTM3, GSTM4, GSTM5, GSTP1, GSTT1, GSTT2, MGST1, MGST2, MGST3, GSTT2B, GSTO1, HPGDS, GSTK1; budding yeast GTT1, URE2; Arabidopsis GSTF7, GSTF6, GSTF5, GSTF4, GSTU18, ERD9, GSTU24, GSTU25, GSTU26, GSTU13, GSTU14, GSTF14, GSTU28, GSTU15, GSTU16, AT1G65820, GSTU12, GSTU11, GSTU10, GSTU23, GSTU22, GSTU21, GSTU20, GSTU19, GSTF3, GSTU7, GSTU6, GSTU5, GSTU4, GSTU3, GSTU2, GSTU1, GSTF9, GSTF10, GSTF8, GSTF11, GSTU8, GSTU27, GSTL2, ATGSTF13, GSTF2, GSTL1, GSTL3, GSTF12, GSTT1, GSTT3, GSTT2, GSTU9; E. coli gstB, gstA, yfcF.
* 2,2-Dichloroacetaldehyde => 2,2-Dichloro-1,1-ethanediol. Reaction R07095: 2,2-Dichloroacetaldehyde + H2O <=> 2,2-Dichloro-1,1-ethanediol.
* 1,1-Dichloroethylene => 1,1-Dichloroethylene epoxide. Reaction R07089: 1,1-Dichloroethylene + NADPH + Oxygen + H+ <=> 1,1-Dichloroethylene epoxide + NADP+ + H2O [EC 1.14.14.-]. Catalysed by cytochrome P450 family 2 subfamily E1 (CYP2E1, K07415). Genes: human CYP2E1.

The pathway described above: Metabolism of xenobiotics by cytochrome P450
KEGG reference pathway map00980
Class: Metabolism > Xenobiotics biodegradation and metabolism
